An enzyme class
Reactions measured:
- ATP + Acetyl-CoA + Hydrogencarbonate <-> ADP + Phosphate + Malonyl-CoA
- ATP + Hydrogencarbonate + Propanoyl-CoA <-> ADP + Phosphate + (S)-2-Methyl-3-oxopropanoyl-CoA
- Acetyl-CoA + Carboxybiotin-carboxyl-carrier protein <-> Malonyl-CoA + Holo-[carboxylase]

EC 6.4.1.2, acetyl-CoA carboxylase (SABIO-RK enzyme)
Other names: acetyl-CoA:carbon-dioxide ligase (ADP-forming); acetyl coenzyme A carboxylase
Class: Ligases > Forming carbon-carbon bonds > Forming carbon-carbon bonds